Pathway figure: Proposed model of PAK5-AIF signaling pathway in breast cancer proliferation
Paper: PAK5-mediated AIF phosphorylation inhibits its nuclear translocation and promotes breast cancer tumorigenesis. Yao Xing, et al. Int J Biol Sci. 2021;17(5):1315-1327. PMC8040471, F7
Possible Homo sapiens genes, matched automatically to the figure's text: PAK5, BAX, BCL2

Caption: Proposed model of PAK5-AIF signaling pathway in breast cancer proliferation. In breast cancer cells, on the one hand, PAK5 prevents AIF from releasing from mitochondria by changing mitochondrial membrane permeability and membrane potential; on the other hand, PAK5 prevents AIF entering the nucleus through the phosphorylation of AIF in cytoplasm, thus inhibiting cell apoptosis.
